5-Fluorouracil drug pathway demonstrating the interaction of multiple gene products
Pharmacogenetic And Tumour Drugs. Elizabeta Topic. EJIFCC. 2005 May;16(2):61-65. PMC6008965, Figure 2

5-Fluorouracil drug pathway demonstrating the interaction of multiple gene products. Genes discussed in this review are shown in bold: The official Human Genome Organisation gene nomenclature is used. Common or alternative names for each gene can be found at htpp://pharmacogenetics.wustl.edu.

Automatic matches of the figure's words to Homo sapiens gene names (unchecked): DPYS, DUT, RRM2, REN, FPGS, GGH, FH, TH, CA1, DTYMK
